thymus
Organism: Homo sapiens
Source: TFcensus, tissue

Members (43):
1. ASCL1, BCL11B, CBFB, CTCF, CUX1, EGR1, ELF1, ELF4, EZH2, FOXG1, FOXM1, GATA3, GFI1, GMEB2, IFI16, IRF1, IRF7, IRF8, KLF13, LEF1, MLXIP, MXD4, MYB, NFATC3, NFKB1, NSD2, PAX1, RFX5, RFXANK, RUNX1, RUNX3, SATB1, SOX4, SP110, SP2, TCF12, TCF7, TP53, TP63, VEZF1, ZNF217, ZNF22, ZNF395